SWF1 (SGD:S000002533)
Organism: Saccharomyces cerevisiae S288C
Type: Gene Ontology causal activity model

Annotated activities:
- SWF1 acts in establishment of cell polarity [mutant phenotype: PMID 18701706]
- SWF1 acts in protein palmitoylation [mutant phenotype: PMID 16751107]
- SWF1 acts in cortical actin cytoskeleton organization [mutant phenotype: PMID 18701706]
- SWF1 acts in vacuole fusion, non-autophagic [genetic interaction: PMID 16186255]
- SWF1 acts in protein palmitoylation (input SNC1) [mutant phenotype: PMID 15973437]
- SWF1 acts in regulation of exocytosis [mutant phenotype: PMID 18701706]
- SWF1 acts in protein palmitoylation (input SYN8) [mutant phenotype: PMID 15973437]
- SWF1 acts in protein palmitoylation (input TLG1) [mutant phenotype: PMID 15973437]
- SWF1 has palmitoyltransferase activity; input SNC1 [mutant phenotype: PMID 15973437]
- SWF1 has palmitoyltransferase activity; input TLG1 [mutant phenotype: PMID 26224664]
- SWF1 has palmitoyltransferase activity; input SYN8 [mutant phenotype: PMID 15973437]
- SWF1 has zinc ion binding [automatically integrated combinatorial: PMID 30358795]
Other statements:
- SWF1 (located in actin cortical patch) [direct assay: PMID 18701706]
- SWF1 (located in actin filament bundle) [direct assay: PMID 18701706]
- SWF1 (located in endoplasmic reticulum) [high throughput direct assay: PMID 26928762]
- SWF1 (located in nuclear outer membrane-endoplasmic reticulum membrane network) [direct assay: PMID 15973437]